Candidate Homo sapiens genes, from OCR of the figure and alias matching: CD14, TLR4, MYD88, TRAF6, ICAM1, IFNG, STAT3, GATA4, CDH2
Candidate Mus musculus genes, from OCR of the figure and alias matching: Cd14, Mp, Myd88, Traf6, Ifng, Stat3, Gata4, Acc, Cdh2

Caption: Signaling pathways regulated by CTRP9. CTRP9 binds and affects four receptors on the cell membrane and activates downstream signaling pathways: (1) LPS binds to membrane receptor CD14 to activate the TLR4 signaling pathway. IκBs bind to NFκB to promote the expression of downstream inflammatory genes, including MCP-1, TNF-α, ICAM-1, and VCAM-1. CTRP9 blocks the activation of TLR4 receptors via LPS. (2) CTRP9 associates with IFNγ to activate the JAK/STAT3 pathway, thus upregulating the gene and protein expression of iNOS. (3) CTRP9 associates with AdipoR1 to upregulate the SIRT1/PGC1α/AMPK pathway, activate ACC and inhibit the expression of nuclear transcription factor NFκB, upregulate LXRα and promote the expression of ABCA1, and upregulate ABCG1 to activate Akt, thereby increasing eNOS expression; (4) CTRP9 associates with N-cadherin to activate ERK1/2 and upregulate MMP-9 and Nrf2. AMPK, AMP-activated protein kinase; CD14, cluster of differentiation 14; eNOS, endothelial nitric oxide synthase; ERK1/2, mitogen-activated protein kinase; ICAM-1, intercellular adhesion molecule 1; IFNγ, interferon gamma; iNOS, nitric oxide synthase 2; IκB, inhibitor of nuclear factor kappa B kinase subunit beta; JAK, Janus kinase 2; LPS, lipopolysaccharide; LXRα, nuclear receptor subfamily 1 group H member 3; MMP-9, matrix metalloproteinase; NFκB, nuclear factor-kB; Nrf2, nuclear factor, erythroid 2 like 2; PGC1α, peroxisome proliferator activated receptor gamma coactivator 1 alpha; SIRT1, sirtuin 1; STAT3, signal transducer and activator of transcription 3; TLR4, toll-like receptor 4; VCAM-1, vascular cell adhesion molecule 1.
Paper: C1q/Tumor Necrosis Factor-Related Protein 9: Basics and Therapeutic Potentials. Hua Guan, et al. Front Physiol. 2022;13:816218. PMC8971810, F4
Pathway figure: C1q/Tumor Necrosis Factor-Related Protein 9: Basics and Therapeutic Potentials
